# autophagy-related protein 11
KEGG ortholog K08330
Symbol: ATG11

Pathways
  Autophagy - other (map04136)
  Autophagy - yeast (map04138)
  Mitophagy - yeast (map04139)

Functional classification
  KEGG Orthology (KO) > Brite Hierarchies > Protein families: genetic information processing > Membrane trafficking
  KEGG Orthology (KO) > Brite Hierarchies > Protein families: genetic information processing > Mitochondrial biogenesis
  Membrane trafficking > Autophagy > Cytoplasm to vacuolar targeting (CVT) pathway > Scaffold protein
  Membrane trafficking > Autophagy > Mitophagy > Scaffold proteins
  Mitochondrial biogenesis > Mitochondrial quality control factors > Mitophagy factors > Autophagy-related proteins

Genes in model organisms
  Saccharomyces cerevisiae (budding yeast): ATG11
  Arabidopsis thaliana (thale cress): AT4G30790
  Oryza sativa japonica (Japanese rice): 4328503

Cross-references
  COG: COG1196
  TC: 9.A.15.1

References
  Kanki T and Klionsky DJ. Mitophagy in yeast occurs through a selective mechanism. J Biol Chem 283:32386-93 (2008) PMID:18818209
  Okamoto K et al. Mitochondria-anchored receptor Atg32 mediates degradation of mitochondria via selective autophagy. Dev Cell 17:87-97 (2009) PMID:19619494
